Organism: Homo sapiens
Source: CORUM
Cell line: P815 cells
Purification: coimmunoprecipitation
Reference: PMID 8632004

Subunits (2):
- VAV1 (vav guanine nucleotide exchange factor 1): Proto-oncogene vav
- PTPN6 (protein tyrosine phosphatase non-receptor type 6): Tyrosine-protein phosphatase non-receptor type 6

Complex: PTPN6-VAV1 complex
In stimulated, steel factor-treated P815 cells the association of PTPN6 with VAV1 is increased. Steel factor treatment induced marked increases in VAV1 tyrosine phosphorylation in P815 cells. PTPN6 tyrosine phosphorylation was also increased in association with stimulation of these cells. Results implicate a role of the PTPN6-VAV1 complex in the activation of Ras or Ras-related signaling pathways.
Synonyms: PTP1C-VAV complex
Functions: positive regulation of Ras protein signal transduction; hematopoietic stem cell differentiation
